# Caldarchaeol
KEGG compound C13872

## Properties
* Formula: C86H172O6
* Exact mass: 1301.3154
* Mol weight: 1302.2823

## Classification
* Lipids > GL  Glycerolipids > GL02 Diradylglycerols > GL0205 Di-glycerol tetraethers

## Cross-references
* PubChem: 854117
* ChEBI: 34606
* 3DMET: B05660
* NIKKAJI: J576.786E
